PRDM16 (PR/SET domain 16)
Homo sapiens, PhosphoSitePlus regulatory sites

Protein type: C2H2-type zinc finger protein; Methyltransferase, protein lysine, predicted
UniProt: Q9HAZ2-4

Modified sites with a known effect (1):
- K568 sumoylation: LAHNLLVkAEPKSPR | function: molecular association, regulation | process: cell differentiation, inhibited; carcinogenesis, induced; cell growth, induced; cell differentiation, induced; transcription, altered; transcription, inhibited | protein binding: HDAC2 (induced) | PMID 21516122; 26559765
